microRNA: mmu-miR-1948-3p
Species: Mus musculus
Database: miRTarBase
Content: experimentally tested microRNA to target interactions; genes are those of the organism named

Weak evidence from HITS-CLIP, PMID 21258322 (4):
- B3glct (beta-3-glucosyltransferase)
- Cfap141 (cilia and flagella associated protein 141)
- Nfib (nuclear factor I/B)
- Pkp1 (plakophilin 1)

Weak evidence from HITS-CLIP, PMID 23142080 (4):
Ttbk2 Stk3 Tor1b Irf2bpl

Weak evidence from HITS-CLIP, PMID 25083871 (1):
- Trp63 (transformation related protein 63)
